Kinetic measurements of one enzymatic reaction
Escherichia coli: gentamicin 3'-N-acetyltransferase (EC 2.3.1.60). Source: Substrate specificity and structure-activity relationships of gentamicin acetyltransferase I. The dependence of antibiotic resistance (PMID 681328).
  - forward direction; rate law Michaelis-Menten; pH 7.8, 25 °C; Km(Tobramycin) 2.3e-06 ± 2e-07 M, kcat/Km(Tobramycin) 1.9e+05 ± 1e+04 M^-1 s^-1, concentration(Acetyl-CoA) 6e-05 M, Vmax 8e-06 ± 3.333e-07 katal g^-1

Reaction: Acetyl-CoA + Tobramycin <-> Coenzyme A + N3'-Acetyltobramycin (SABIO-RK)